MNXR151575: 2 succinyl 6 hydroxy 2 4 cyclohexadiene 1 carboxylate synthase

Reaction: 2-oxoglutarate (MNXM1368744) + 3 H(+) (MNXM1) + isochorismate (MNXM799) = CO2 (MNXM13) + pyruvate (MNXM23) + 2-succinyl-6-hydroxycyclohexa-2,4-diene-1-carboxylic acid (MNXM727527)
Mass and charge balanced.
Compounds:
- 2-oxoglutarate (MNXM1368744; chebi:16810), C5H4O5, charge -2, SMILES O=C([O-])CCC(=O)C(=O)[O-]
- H(+) (MNXM1; mnx:PROTON), H, charge 1, SMILES [H+]
- isochorismate (MNXM799; chebi:29780), C10H8O6, charge -2, SMILES C=C(O[C@H]1C=CC=C(C(=O)[O-])[C@@H]1O)C(=O)[O-]
- CO2 (MNXM13; chebi:16526), CO2, charge 0, SMILES O=C=O
- pyruvate (MNXM23; chebi:15361), C3H3O3, charge -1, SMILES CC(=O)C(=O)[O-]
- 2-succinyl-6-hydroxycyclohexa-2,4-diene-1-carboxylic acid (MNXM727527; chebi:11656), C11H12O6, charge 0, SMILES O=C(O)CCC(=O)C1=CC=CC(O)C1C(=O)O
EC numbers: 2.2.1.9 (2-succinyl-5-enolpyruvyl-6-hydroxy-3-cyclohexene-1-carboxylic-acid synthase); 2.5.1.64 (Transferred entry: 2.2.1.9 and 4.2.99.20); 4.1.1.71 (2-oxoglutarate decarboxylase); 4.1.3.-; 4.2.99.20 (2-succinyl-6-hydroxy-2,4-cyclohexadiene-1-carboxylate synthase)

The same reaction in each source database:
- BiGG 2S6HCCi (2 succinyl 6 hydroxy 2 4 cyclohexadiene 1 carboxylate synthase): 2-Succinyl-6-hydroxy-2,4-cyclohexadiene-1-carboxylate + CO2 CO2 + Pyruvate = 2-Oxoglutarate + H+ + Isochorismate
- VMH 2S6HCC: h + 2-Oxoglutarate + Isochorismate => Carbon dioxide + Pyruvate + 2-Succinyl-6-hydroxy-2,4-cyclohexadiene-1-carboxylate
